L-glutamine degradation I

Organism: Escherichia coli K-12 MG1655
Source: EcoCyc 27.1

Identifier: GLUTAMINDEG-PWY
Pathway class: Glutamine Degradation
Linked pathways: L-glutamine -> transport of L-glutamine
Evidence: experimental

Summary:
Wild-type E. coli K-12 grows only poorly on glutamine as the sole source of carbon, although mutants that gain the ability to utilize glutamine can be isolated easily [PMID 6115851]. In contrast, glutamine supports rapid growth as the sole source of nitrogen, although growth is biphasic with a transition in mid-log phase [PMID 12218022]. No mutants unable to utilize glutamine as the sole source of nitrogen have been identified.

Two enzymes able to degrade glutamine, glutaminase and glutaminase B, were purified from E. coli B; no mutants were identified at the time, and thus the identity of the genes encoding them has not been established. Recently, two genes encoding glutaminases with properties resembling those of glutaminase A and B have been identified in E. coli K-12 [PMID 18459799].

Review: Reitzer, L., Catabolism of Amino Acids and Related Compounds, Module 3.4.7

Reactions in order:
1. L-glutamine + H2O => L-glutamate + ammonia + H+ (EC 3.5.1.38, 3.5.1.2; GLUTAMIN-RXN)
   enzyme: glutaminase, encoded by glsA (b0485); inhibited by phosphate, Mg2+, ampicillin (competitive), Mn2+; Km L-glutamine 7300 µM; kcat L-glutamine 91.4 /s; evidence: computational, experimental, PMID 12952533, 18459799, 23337585. Note: The enzyme retains a low level of β-lactamase activity and is inhibited by ampicillin [PMID 18459799].  In contrast to results reported in [PMID 18459799] (optimum pH between 7.5 and 8), [PMID 23337585] reported a pH optimum of 4.0 for glutaminase A.
   enzyme: glutaminase, encoded by glsB (b1524); inhibited by phosphate, Mg2+, Mn2+; Km L-glutamine 30600 µM; kcat L-glutamine 101 /s; evidence: computational, experimental, PMID 12952533, 18459799, 23337585
   enzyme: glutaminase, encoded by asnB (b0674); Km L-glutamine 1700 µM; kcat L-glutamine 1 /s; evidence: experimental, PMID 7929415. Note: In the absence of aspartate and ATP, AsnB can function as a glutaminase [PMID 7929415].

Genes (15): glsA, glsB, asnB, pyrG, guaA, hisF, hisH, gltD, gltB, pabA, pabB, trpD, trpE, carA, carB
